Compound: 4'-Phospho-dehydrooxetanocin
KEGG compound C22959

Reactions:
5'-Deoxyadenosin-5'-yl radical + dAMP + Acceptor <=> 4'-Phospho-dehydrooxetanocin + 5'-Deoxyadenosine + Reduced acceptor (R13374, EC 5.3.99.13)
dAMP + S-Adenosyl-L-methionine <=> 4'-Phospho-dehydrooxetanocin + 5'-Deoxyadenosine + L-Methionine (R13375, EC 5.3.99.13)
